Class: enzyme

Members:
C-terminal Src kinase: CSK (C-terminal Src kinase)
megakaryocyte-associated tyrosine kinase: MATK (megakaryocyte-associated tyrosine kinase)

Target family: Csk family